Ambrisentan (JAN/INN)
KEGG drug D07077
Also called: Letairis (TN); Volibris (TN)

[Properties]
- Formula: C22H22N2O4
- Exact mass: 378.1580
- Mol weight: 378.42

[Efficacy]
- Antihypertensive, Endothelin receptor type A antagonist

[Diseases]
- Pulmonary arterial hypertension

[Targets]
- EDNRA

[Pathways of the targets]
- Neuroactive ligand-receptor interaction (hsa04080)
- Vascular smooth muscle contraction (hsa04270)

[Class]
- Cardiovascular agent
- DG01502  Endothelin receptor antagonist

[Classification]
- Anatomical Therapeutic Chemical (ATC) classification > C CARDIOVASCULAR SYSTEM > C02 ANTIHYPERTENSIVES > C02K OTHER ANTIHYPERTENSIVES > C02KX Antihypertensives for pulmonary arterial hypertension > C02KX02 Ambrisentan
- USP drug classification > Respiratory Tract/Pulmonary Agents > Pulmonary Antihypertensives > Endothelin Receptor Antagonists > Ambrisentan
- Therapeutic category of drugs in Japan > 2  Agents affecting individual organs > 21  Cardiovascular agents > 219  Miscellaneous > 2190  Miscellaneous
- Drug groups > Cardiovascular agent > DG01502  Endothelin receptor antagonist
- Target-based classification of drugs > G Protein-coupled receptors > Rhodopsin family > Endothelin > EDNRA
- New drug approvals in the USA [br08319.html] > New molecular entities and new therapeutic biological products
- New drug approvals in Europe [br08329.html] > European public assessment reports (EPAR) authorised medicine
- New drug approvals in Japan [br08318.html] > Drugs with new active ingredients
- New drug approvals in the USA, Europe and Japan [br08328.html] > Approval dates by FDA, EMA and PMDA

[Comment]
- Therapeutic category: 2190
- ATC code: C02KX02
- Product: D07077<JP/US>

[Cross-references]
- CAS: 177036-94-1
- PubChem: 51091419
- LigandBox: D07077
- NIKKAJI: J2.651.033C
